Reaction: 1-(9Z-octadecenoyl)-sn-glycero-3-phosphocholine (MNXM728252) [side 1] = 1-(9Z-octadecenoyl)-sn-glycero-3-phosphocholine (MNXM728252) [side 2]
Mass and charge balanced. Transport between compartments.

The same reaction in each source database:
- BiGG: 1-Oleoylglycerophosphocholine (Delta 9) [model boundary] = 1-Oleoylglycerophosphocholine (Delta 9) [extracellular]
- BiGG: 1-Oleoylglycerophosphocholine (Delta 9) [cytosol] = 1-Oleoylglycerophosphocholine (Delta 9) [extracellular]
- VMH: 1-Oleoylglycerophosphocholine (Delta 9) [extracellular] => 1-Oleoylglycerophosphocholine (Delta 9) [cytosol]

Names: Exchange of 1-Oleoylglycerophosphocholine (Delta 9); Transport of 1-Oleoylglycerophosphocholine (Delta 9), Vescicular

Source identifiers: BiGG EX_pcholole_hs_e, BiGG PCHOLOLE_HSt1e, VMH PCHOLOLE_HSt1e
MetaNetX MNXR198346
